Caption: Current and future applications of Class 1 systems. A, applications of Type I CRISPR-Cas effector complexes include transcriptional repression/activation, generation of long-range genomic deletions, generation of dsDNA breaks, and insertion of large DNA fragments (left to right). Subunits are colored as in . B, applications of Type III effectors include RNA knockdown by Csm or Cmr (left) and use of the Csm6 RNase in RNA diagnostics (right). Subunits are colored as in . Cas13 is an RNA-guided RNA nuclease from the Type VI CRISPR-Cas system. Trans cleavage of an RNA substrate containing adenosines (yellow) and uridines (red) by Cas13 leads to release of a linear hexaadenylate with a 2′,3′-cyclic phosphate (A6>P activator). A6>P can bind and stimulate Csm6 to cleave a fluorescent RNA reporter. C, future applications of Class 1 CRISPR-Cas systems. The multisubunit Type I and III complexes could be fused to diverse functional domains for DNA and RNA editing. Multiple subunits per effector complex could also facilitate multiplexing. The cOA signaling pathway of Type III systems could be harnessed for control of cellular states in prokaryotes or eukaryotes by coupling cOA-binding nucleases to a cOA synthetase. MTase, methyltransferase.
Paper: Chemistry of Class 1 CRISPR-Cas effectors: Binding, editing, and regulation. Tina Y. Liu, et al. J Biol Chem. 2020 Oct 16;295(42):14473-14487. PMC7573268, F4
Pathway figure: Current and future applications of Class 1 systems
